Curated chemical-gene interactions, Comparative Toxicogenomics Database
Organism: organism not stated

The compound results in decreased activity of protein:
- FASN (PMID 17283163)

Effects on cell and tissue processes:
- [the compound results in decreased activity of FASN protein] which results in increased apoptotic process, in Tumor Cells, Cultured (PMID 20373869)

Compound: Cerulenin (MeSH D002569)
